N-tetradecanoylglycine (cpd41516) in ModelSEED biochemistry

formula C16H30NO3, charge -1; SMILES CCCCCCCCCCCCCC(=O)NCC(=O)[O-]; InChIKey DYUGTPXLDJQBRB-UHFFFAOYSA-M

Synonyms: (tetradecanoylamino)acetate; N-myristoylglycine(1-); N-tetradecanoylglycinate; N-tetradecanoylglycine(1-)

ChEBI 86500

Formed in:
- Glycine + Myristoyl-CoA <=> CoA + H+ + N-tetradecanoylglycine (rxn55641)
Consumed in:
- O2 + 2 L-Ascorbate + N-tetradecanoylglycine => H2O + 2 H+ + 2 Ascorbate radical + N-tetradecanoyl-(2S)-hydroxyglycine (rxn54492)